MNXR199457: reaction in the MetaNetX namespace

Reaction: an (R)-3-[(carboxylmethyl)amino]butanoyl-[acp] (MNXM1563088) + H2O (WATER) = a soluble [acyl-carrier protein] (MNXM740695) + (3R)-3-[(carboxymethyl)amino]butanoate (MNXM745246)
Mass and charge balanced.

The same reaction in each source database:
- MetaCyc RXN-22662: an (R)-3-[(carboxylmethyl)amino]butanoyl-[acp] + H2O => (R)-3-[(carboxylmethyl)amino]butanoate + a soluble [acyl-carrier protein] + H+
